Adam23: innate immunity interactions
Curated in InnateDB. Organism: Mus musculus.

Adam23 physically associates with Lgi1 (physical association). enzyme linked immunosorbent assay, brain, PMID 18974846
Adam23 physically associates with Lgi4 (physical association). enzyme linked immunosorbent assay, brain, PMID 18974846
Adam23 physically associates with Prnp (PRPc) (physical association). coimmunoprecipitation, brain, PMID 19477226